N-(5-amino-5-carboxypentanoyl)-L-cysteinyl-D-valine synthase
EC 6.3.2.26
Class: Ligases > Forming carbon-nitrogen bonds > Acid-D-amino-acid ligases (peptide synthases)
Systematic name: L-2-aminohexanedioate:L-cysteine:L-valine ligase (AMP-forming, valine-inverting)
Also called: L-delta-(alpha-aminoadipoyl)-L-cysteinyl-D-valine synthetase; ACV synthetase; L-alpha-aminoadipyl-cysteinyl-valine synthetase

[Reaction]
3 ATP + L-2-aminohexanedioate + L-cysteine + L-valine + H2O = 3 AMP + 3 diphosphate + N-[L-5-amino-5-carboxypentanoyl]-L-cysteinyl-D-valine

[Reactions in KEGG]
L-2-Aminoadipate + L-Valine + L-Cysteine + 3 ATP + H2O <=> delta-(L-2-Aminoadipyl)-L-cysteinyl-D-valine + 3 AMP + 3 Diphosphate (R04870)

[Substrates]
ATP; L-2-aminohexanedioate; L-cysteine; L-valine; H2O

[Products]
AMP; diphosphate; N-[L-5-amino-5-carboxypentanoyl]-L-cysteinyl-D-valine

[Pathways]
Penicillin and cephalosporin biosynthesis (map00311)
Metabolic pathways (map01100)
Biosynthesis of secondary metabolites (map01110)

[Comment]
Requires Mg2+. The enzyme contains 4'-phosphopantetheine, which may be involved in the mechanism of the reaction. Forms part of the penicillin biosynthesis pathway (for pathway, click here).

[Orthologs]
N-(5-amino-5-carboxypentanoyl)-L-cysteinyl-D-valine synthase (PCBAB, K12743)

[History]
EC 6.3.2.26 created 2002

[References]
Byford MF et al. The Mechanism of ACV Synthetase. Chem Rev 97:2631-2650 (1997) PMID:11851475
Theilgaard HB et al. Purification and characterization of delta-(L-alpha-aminoadipyl)-L-cysteinyl-D-valine synthetase from Penicillium chrysogenum. Biochem J 327 ( Pt 1):185-91 (1997) PMID:9355751
